EC 1.13.11.36: chloridazon-catechol dioxygenase (BRENDA)
Class: Oxidoreductases > Acting on single donors with incorporation of molecular oxygen (oxygenases) > With incorporation of two atoms of oxygen
Synonyms: chloridazoncatechol dioxygenase
BRENDA pathways: aerobic toluene degradation; phenol degradation
KEGG pathways: Benzoate degradation; Microbial metabolism in diverse environments
MetaCyc pathways: catechol degradation to 2-hydroxypentadienoate I; catechol degradation to 2-hydroxypentadienoate II

Protein in Phenylobacterium immobile: DSM 1986 [Muller 1977, Muller 1982, Schmitt 1984a, Schmitt 1984b]
Natural substrates and products in Phenylobacterium immobile: 5-amino-4-chloro-2-(2,3-dihydroxyphenyl)-3(2H)-pyridazinone + O2 -> 5-amino-4-chloro-2-(2-hydroxymuconoyl)-3(2H)-pyridazinone (enzyme of pyrazone metabolism) [Muller 1977]; 5-amino-4-chloro-2-(2,3-dihydroxyphenyl)-3(2H)-pyridazinone + O2 -> 5-amino-4-chloro-2-(2-hydroxymuconoyl)-3(2H)-pyridazinone [Muller 1982, Schmitt 1984a, Schmitt 1984b]
Substrates and products in Phenylobacterium immobile: 3-methylpyrocatechol + O2 -> 2-hydroxy-3-methylmuconic acid semialdehyde [Muller 1977]; 4-methylpyrocatechol + O2 -> 2-hydroxy-3-methylmuconic acid semialdehyde [Muller 1977]; 5-amino-4-chloro-2-(2,3-dihydroxyphenyl)-3(2H)-pyridazinone + O2 -> 5-amino-4-chloro-2-(2-hydroxymuconoyl)-3(2H)-pyridazinone [Muller 1977]; catechol + O2 -> 2-hydroxymuconic acid semialdehyde [Muller 1977, Muller 1982, Schmitt 1984b]; high number of potential substrates tested for activity, low specificity [Schmitt 1984b]
Metals and ions in Phenylobacterium immobile: Co2+ (can partially replace Fe2+) [Muller 1977]; Fe2+ (required for activity) [Muller 1977, Muller 1982, Schmitt 1984b]; Zn2+ (can partially replace Fe2+) [Muller 1977]
Activators (+) in Phenylobacterium immobile: ascorbate (protects against autooxidation) [Muller 1982]
Inhibitors (-) in Phenylobacterium immobile: high ionic strength [Muller 1977]
KM in Phenylobacterium immobile: 0.017 mM for 3-Methylpyrocatechol [Muller 1977]; 0.16 mM for 4-Methylpyrocatechol [Muller 1977]; 0.2 mM for 5-Amino-4-chloro-2-(2,3-dihydroxyphenyl)-3(2H)-pyridazinone [Muller 1977]; 0.66 mM for pyrocatechol [Muller 1977]
kcat in Phenylobacterium immobile: 13.3 s-1 for catechol [Muller 1982]
Specific activity in Phenylobacterium immobile: 8.15 µmol/min/mg (purified enzyme) [Schmitt 1984a]
Subunits in Phenylobacterium immobile: hexamer (6 * 34000, SDS-PAGE) [Muller 1977]
Molecular weight in Phenylobacterium immobile: 34000 Da (6 * 34000, SDS-PAGE) [Muller 1977]; 200000 Da (analytical ultracentrifugation) [Muller 1977]; 220000 Da (gel filtration) [Muller 1977]
pH optimum in Phenylobacterium immobile: 7-8 [Muller 1977]
Temperature optimum in Phenylobacterium immobile: 30 °C [Muller 1977]
Stability in Phenylobacterium immobile: high osmotic sensitivity [Muller 1977]
Storage in Phenylobacterium immobile: -20°C, stable for months [Muller 1977, Muller 1982]; 4°C, crystal suspensions stable for several weeks [Muller 1982]
Oxidation stability in Phenylobacterium immobile: inactivated by oxygen, can be reactivated by Fe2+ or ascorbate, Fe2+ much more effective in reactivation [Muller 1982]
Crystal structure in Phenylobacterium immobile: with 37% ammonium sulfate [Muller 1982]

Protein in Phenylobacterium sp.: various strains [Schmitt 1984b]
Natural substrates and products in Phenylobacterium sp.: 5-amino-4-chloro-2-(2,3-dihydroxyphenyl)-3(2H)-pyridazinone + O2 -> 5-amino-4-chloro-2-(2-hydroxymuconoyl)-3(2H)-pyridazinone [Schmitt 1984b]
Substrates and products in Phenylobacterium sp.: catechol + O2 -> 2-hydroxymuconic acid semialdehyde [Schmitt 1984b]; high number of potential substrates tested for activity, low specificity [Schmitt 1984b]
Metals and ions in Phenylobacterium sp.: Fe2+ (required for activity) [Schmitt 1984b]

References:
[Muller 1977] Muller, R.; Haug, S.; Eberspächer, J.; Lingens, F. Catechol 2,3-dioxygenase from pyrazon-degrading bacteria (1977), Hoppe-Seyler's Z. Physiol. Chem., 358, 797-805.
[Muller 1982] Muller, R.; Schmitt, S.; Lingens, F. A novel non-heme iron-containing dioxygenase. Chloridazon-catechol dioxygenase from Phenylobacterium immobilis DSM 1986 (1982), Eur. J. Biochem., 125, 579-584.
[Schmitt 1984a] Schmitt, S.; Muller, R.; Lingens, F. One-step purification of chloridazon-catechol dioxygenase by immunoaffinity chromatography on thiol-sepharose bound IgG (1984), J. Immunol. Methods, 68, 263-267.
[Schmitt 1984b] Schmitt, S.; Muller, R.; Wegst, W.; Lingens, F. Chloridazon-catechol dioxygenases, a distinct group of meta-cleaving enzymes (1984), Hoppe-Seyler's Z. Physiol. Chem., 365, 143-150.